MNXR109442: R05269

Reaction: glutathione disulfide + H(+) + chlorohydroquinone + chloride = 2,5-dichlorohydroquinone + 2 glutathione
Mass and charge balanced.
Compounds:
- glutathione disulfide (MNXM1371191; chebi:58297), C20H30N6O12S2, charge -2, SMILES [NH3+][C@@H](CCC(=O)N[C@@H](CSSC[C@H](NC(=O)CC[C@H]([NH3+])C(=O)[O-])C(=O)NCC(=O)[O-])C(=O)NCC(=O)[O-])C(=O)[O-]
- H(+) (MNXM1; mnx:PROTON), H, charge 1, SMILES [H+]
- chlorohydroquinone (MNXM4524; chebi:27675), C6H5ClO2, charge 0, SMILES OC1=CC=C(O)C(Cl)=C1
- chloride (MNXM735978; chebi:17996), Cl, charge -1, SMILES [Cl-]
- 2,5-dichlorohydroquinone (MNXM2915; chebi:27545), C6H4Cl2O2, charge 0, SMILES OC1=CC(Cl)=C(O)C=C1Cl
- glutathione (MNXM490899; chebi:57925), C10H16N3O6S, charge -1, SMILES [NH3+][C@@H](CCC(=O)N[C@@H](CS)C(=O)NCC(=O)[O-])C(=O)[O-]
EC numbers: 2.5.1.-

The same reaction in each source database:
- KEGG R05269: 2,5-Dichlorohydroquinone + 2 Glutathione <=> Chlorohydroquinone + Glutathione disulfide + Hydrochloric acid
- MetaCyc LIND-RXN: 2,5-dichloro-p-quinol + 2 glutathione <=> H+ + chlorohydroquinone + glutathione disulfide + chloride
- Rhea 53012: 2,5-dichlorohydroquinone + 2 glutathione = chlorohydroquinone + glutathione disulfide + chloride + H(+)
- ModelSEED rxn03581 (R05269): 2 GSH + 2,5-Dichlorohydroquinone = H+ + Cl- + Oxidized glutathione + Chloroquinol
- ModelSEED rxn20043 (LIND-RXN.c): 2 GSH + 2,5-DCHQ = H+ + Cl- + Oxidized glutathione + Chloroquinol
